MNXR168175: 2,6-dioxo-6-phenylhexa-3-enoate hydrolase

Reaction: 2-oxopent-4-enoate + salicylate = 2-hydroxy-6-(2-hydroxyphenyl)-6-oxo-cis,cis-hexa-2,4-dienoate + H2O
Mass and charge balanced.
Compounds:
- 2-oxopent-4-enoate (MNXM1364411; chebi:11641), C5H5O3, charge -1, SMILES C=CCC(=O)C(=O)[O-]
- salicylate (MNXM730078; chebi:30762), C7H5O3, charge -1, SMILES O=C([O-])C1=C(O)C=CC=C1
- 2-hydroxy-6-(2-hydroxyphenyl)-6-oxo-cis,cis-hexa-2,4-dienoate (MNXM739693; chebi:79172), C12H8O5, charge -2, SMILES O=C(/C=C\C=C(\O)C(=O)[O-])C1=CC=CC=C1[O-]
- H2O (WATER; mnx:WATER), H2O, charge 0, SMILES [H]O[H]
EC numbers: 3.7.1.8 (2,6-dioxo-6-phenylhexa-3-enoate hydrolase)

The same reaction in each source database:
- Rhea 42468: 2-hydroxy-6-(2-hydroxyphenyl)-6-oxo-cis,cis-hexa-2,4-dienoate + H2O = 2-oxopent-4-enoate + salicylate
